MNXR130860: beta-galactosidase

Reaction: beta-D-galactose + methanol = methyl beta-D-galactoside + H2O
Mass and charge balanced.
Compounds:
- beta-D-galactose (MNXM112; chebi:27667), C6H12O6, charge 0, SMILES OC[C@H]1O[C@@H](O)[C@H](O)[C@@H](O)[C@H]1O
- methanol (MNXM729799; chebi:17790), CH4O, charge 0, SMILES [H]OC([H])([H])[H]
- methyl beta-D-galactoside (MNXM3304; chebi:17540), C7H14O6, charge 0, SMILES CO[C@@H]1O[C@H](CO)[C@H](O)[C@H](O)[C@H]1O
- H2O (WATER; mnx:WATER), H2O, charge 0, SMILES [H]O[H]
EC numbers: 3.2.1.23 (beta-galactosidase)

The same reaction in each source database:
- SABIO-RK 11859: H2O + Methyl beta-D-galactoside = Methanol + beta-D-Galactose
